Fatty acid biosynthesis in Rhodopirellula baltica (strain DSM 10527 / NCIMB 13988 / SH1)

Class: Lipid metabolism

Member: Acyl carrier protein, gene acpP (RB318), UniProt Q7UYY2
  Location: Cytoplasm
  Function: Carrier of the growing fatty acid chain in fatty acid biosynthesis.
  Evidence for the pathway: by sequence model
Member: Beta-ketoacyl-[acyl-carrier-protein] synthase III, gene fabH (RB6272), UniProt P59814, EC 2.3.1.180
  malonyl-[ACP] + acetyl-CoA + H(+) = 3-oxobutanoyl-[ACP] + CO2 + CoA [RHEA:12080]
  Location: Cytoplasm
  Function: Catalyzes the condensation reaction of fatty acid synthesis by the addition to an acyl acceptor of two carbons from malonyl-ACP. Catalyzes the first condensation reaction which initiates fatty acid synthesis and may therefore play a role in governing the total rate of fatty acid production. Possesses both acetoacetyl-ACP synthase and acetyl transacylase activities. Its substrate specificity determines the biosynthesis of branched-chain and/or straight-chain of fatty acids.
  Evidence for the pathway: by sequence model
